Mandelic acid
KEGG drug group DG00185

## Members
C01983  (R)-Mandelate
C01984  (S)-Mandelate

## Comment
ATC code: B05CA06 J01XX06
